Pathways underlying absorption of cholesterol from the intestinal lumen and its delivery to the liver
Targets for Current Pharmacological Therapy in Cholesterol Gallstone Disease. Agostino Di Ciaula, et al. Gastroenterol Clin North Am. ;39(2):245-ix. PMC2915454, F4

Pathways underlying absorption of cholesterol from the intestinal lumen and its delivery to the liver. High dietary cholesterol through the chylomicron pathway could provide an important source of excess cholesterol molecules for secretion into bile, thereby inducing cholesterol-supersaturated bile and enhancing cholesterol gallstone formation (;). Ezetimibe (EZT) significantly suppresses cholesterol absorption from the small intestine via the Niemann-Pick C1-like 1 (NPC1L1) pathway (). This effect should diminish the cholesterol content of the liver, which in turn decreases bioavailability of cholesterol for biliary secretion. Abbreviations: ABCG5/G8, ATP-binding cassette (transporter); ACAT2, acyl-CoA:cholesterol acyltransferase isoform 2; APO-B48, apolipoprotein B48; MTTP, microsomal triglyceride transfer protein. See text for details.

Possible Homo sapiens genes, matched automatically to the figure's text: ABCG8, ABCG5, NPC1L1, ACAT2, MTTP
